EC 2.5.1.151: alkylcobalamin dealkylase

Reaction catalysed:
- apo-[alkylcobalamin reductase] + methylcob(III)alamin + glutathione = S-methyl glutathione + cob(I)alamin-[alkylcobalamin reductase] + H(+)
- apo-[alkylcobalamin reductase] + adenosylcob(III)alamin + glutathione = S-adenosylglutathione + cob(I)alamin-[alkylcobalamin reductase] + H(+)
Other names: alkylcobalamin reductase
Comments:
- This mammalian enzyme, which is cytosolic, can bind internalized alkylcobalamins and process them to cob(I)alamin using the thiolate of glutathione for nucleophilic displacement.
- The product remains bound to the protein, and, following its oxidation to cob(II)alamin, is transferred by the enzyme, together with its interacting partner MMADHC, directly to downstream enzymes involved in adenosylcobalamin and methylcobalamin biosynthesis.
- In addition to its dealkylase function, the enzyme also catalyze an entirely different decyanase reaction with cyanocobalamin (cf. EC 1.16.1.6).
Class: Transferases (EC 2.-.-.-) > Transferring alkyl or aryl groups, other than methyl groups (EC 2.5.-.-) > Transferring alkyl or aryl groups, other than methyl groups (EC 2.5.1.-)
Rhea reactions: apo-[alkylcobalamin reductase] + an R-cob(III)alamin + glutathione = cob(I)alamin-[alkylcobalamin reductase] + an S-substituted glutathione + H(+) (RHEA:40719); apo-[alkylcobalamin reductase] + methylcob(III)alamin + glutathione = S-methyl glutathione + cob(I)alamin-[alkylcobalamin reductase] + H(+) (RHEA:63132); apo-[alkylcobalamin reductase] + adenosylcob(III)alamin + glutathione = S-adenosylglutathione + cob(I)alamin-[alkylcobalamin reductase] + H(+) (RHEA:63136)
Cofactors recorded on its proteins: FAD (5), FMN (5)

Swiss-Prot proteins (5 in 5 organisms):
- Bos taurus (Bovine): MMACHC (Q5E9C8)
- Danio rerio (Zebrafish) (Brachydanio rerio): mmachc (Q5RFU5)
- Gallus gallus (Chicken): MMACHC (Q5ZL21)
- Homo sapiens (Human): MMACHC (Q9Y4U1)
- Mus musculus (Mouse): Mmachc (Q9CZD0)
